Pharmacological inhibition of TLR4-NOX4 signal protects against neuronal death in transient focal ischemia
Pharmacological inhibition of TLR4-NOX4 signal protects against neuronal death in transient focal ischemia. Yukiya Suzuki, et al. Sci Rep. 2012;2:896. PMC3508453, F6

TLR4 is activated in response to damage-associated molecular patterns (DAMPs). NOX4 is induced by, and interacts with, TLR4 in cerebral ischemia. TLR4-NOX4 pathway leads to inflammatory cascades, resulting in brain damage. Resatorvid binds to intracellular domain of TLR4 and interferes with the ensuing cascades, thereby protecting against ischemic damage.

Possible Homo sapiens genes, matched automatically to the figure's text: NOX4, JUNB, JUND, NFKB1, FOSL1, JUN, FOSB, FOS, FOSL2
